Ortholog: chemokine-like protein TAFA2/3
KEGG ortholog K25542
Symbol: TAFA2_3, FAM19A2_3

Functional classification
  KEGG Orthology (KO) > Not Included in Pathway or Brite > Unclassified: signaling and cellular processes > Signaling proteins

Genes in model organisms
  Homo sapiens (human): TAFA3, TAFA2
  Mus musculus (house mouse): Tafa2, Tafa3
  Rattus norvegicus (rat): Tafa2, Tafa3
  Danio rerio (zebrafish): tafa3b, tafa3a

References
  Wang X et al. Tafa-2 plays an essential role in neuronal survival and neurobiological function in mice. Acta Biochim Biophys Sin (Shanghai) 50:984-995 (2018) PMID:30137205
  Shao Y et al. FAM19A3, a novel secreted protein, modulates the microglia/macrophage polarization dynamics and ameliorates cerebral ischemia. FEBS Lett 589:467-75 (2015) PMID:25595455
  Tom Tang Y et al. TAFA: a novel secreted family with conserved cysteine residues and restricted expression in the brain. Genomics 83:727-34 (2004) PMID:15028294
